A lipid-related gene of Mus musculus (LIPID MAPS Proteome Database).

Summary: This gene encodes a member of the G-protein coupled receptor 1 family. The encoded protein is a receptor for the lysophospholipid sphingosine 1-phosphate. The gene product functions in endothelial cells and is involved in vascular and heart development. The gene product mediates HDL and HDL-associated lysophospholipid-induced vasorelaxation, and it coordinates with other lysophospholipid receptors in the process of angiogenesis. [provided by RefSeq, Jan 2010]
Function: Receptor for the lysosphingolipid sphingosine 1- phosphate (S1P). S1P is a bioactive lysophospholipid that elicits diverse physiological effect on most types of cells and tissues.
Similarity: Belongs to the G-protein coupled receptor 1 family. {ECO:0000255 PROSITE-ProRule:PRU00521}.
Subcellular Location: Cell membrane; Multi-pass membrane protein.
Tissue Specificity: Most abundant in heart, lung, kidney and spleen; low but detectable in brain, thymus, muscle and testis; and nearly undetectable in liver, stomach, and intestine. Expressed in embryonic lung from embryonic day 14-18. Also abundantly detected in embryonic nasal cartilage, sphenoid bone, vena cava, Meckel's cartilage/incisor teeth, genital tubercle and bladder. {ECO:0000269 PubMed:9931453}.
Reactome pathways: G alpha (i) signalling events; Lysosphingolipid and LPA receptors
GO function: G-protein coupled receptor activity (TAS); sphingosine-1-phosphate receptor activity (IEA)
GO process: adenylate cyclase-inhibiting G-protein coupled receptor signaling pathway (IDA); cytokine production (IMP); inflammatory response (IMP); regulation of interleukin-1 beta production (IMP)
GO component: integral component of plasma membrane (TAS)
Domains: EDG-3 sphingosine 1-phosphate receptor; G protein-coupled receptor, rhodopsin-like; GPCR, rhodopsin-like, 7TM; Sphingosine 1-phosphate receptor

The entry described above is S1pr3, sphingosine-1-phosphate receptor 3 (Mus musculus).